Possible Homo sapiens genes, matched automatically to the figure's text: SLC2A1

Caption: Simplified representation of the lignin biosynthetic pathway. Abbreviations: HCT, hydroxycinnamoyl-CoA:shikimate hydroxycinnamoyl transferase; C3′H, p-coumaroyl shikimate 3′-hydroxylase; CSE, caffeoyl shikimate esterase. Dashed arrows represent the CSE-mediated esterification of caffeoyl shikimate as described in Arabidopsis ().
Paper: Exploiting the Substrate Promiscuity of Hydroxycinnamoyl-CoA:Shikimate Hydroxycinnamoyl Transferase to Reduce Lignin. Aymerick Eudes, et al. Plant Cell Physiol. 2016 Mar;57(3):568-579. PMC4790474, F1
Pathway figure: Simplified representation of the lignin biosynthetic pathway
